Regulon: CytR regulon
Organism: Escherichia coli K-12 MG1655
Source: RegulonDB 14.5
Regulator type: transcription factor
Targets: 14 genes (0 activated, 14 repressed, 0 both)
Site symmetry: inverted-repeat
Sequences: binding site in capitals, flanks in lower case
CytR, "Cytidine Regulator," is a transcription factor required for transport and utilization of ribonucleosides and deoxyribonucleosides. The repressor CytR and the activator CRP, two dimeric proteins, interact to form a complex repressor nucleoprotein in the intergenic region. When only CRP is bound to this promoter, it functions as an activator, and then, when CytR binds to DNA and to CRP, the activation is repressed because CytR masks an activating region of CRP that otherwise would contact the RNA polymerase to activate transcription. The CytR protein cannot act alone; the synergistic DNA binding is increased by direct interaction with CRP However, footprinting analyses showed that the dimers of CytR are flanked or "sandwiched" by two dimers of CRP. At times CytR also repositions CRP to alternative DNA-binding sites that are not functional for activation. Gavigan et al.
Encoded by: cytR
Also called: CytR
Active forms: DNA-binding transcriptional repressor CytR
Inactive forms: CytR-cytidine
Effectors that inactivate it: cytidine

Regulated transcription units and genes:
- udp (promoter udpP, sigma70): udp, uridine phosphorylase
    repressor, site acttttggtgGGTAAATTTATGCAACgcatttgcgt at -70.5 from the transcription start; confirmed evidence (a person inferred or reviewed a computer inference of sequence function based on similarity to a consensus sequence.; binding of purified proteins; site mutation; gene expression analysis). PMID 10347150, 12391883, 14499937, 8626289
    repressor, site atttatgtgaTTTGCATCACTTTTGGTGGgtaaatttat at -87.0 from the transcription start; confirmed evidence (a person inferred or reviewed a computer inference of sequence function based on similarity to a consensus sequence.; binding of purified proteins; site mutation; gene expression analysis). PMID 10347150, 14499937, 8626289
    repressor, site tgggtaaattTATGCAACGCATTTGCGTCatggtgatga at -61.0 from the transcription start; confirmed evidence (a person inferred or reviewed a computer inference of sequence function based on similarity to a consensus sequence.; binding of purified proteins; site mutation; gene expression analysis). PMID 10347150, 12391883, 14499937, 8626289
- cdd (promoter cddp, sigma70): cdd, cytidine/deoxycytidine deaminase
    repressor, site tgcgatgcgtCGCGCATTTTTGATGTatgtttcacg at -82.5 from the transcription start; strong evidence (binding of purified proteins; a person inferred or reviewed a computer inference of sequence function based on similarity to a consensus sequence.; gene expression analysis). PMID 1327747, 20000490, 9466254
    repressor, site tttgatgtatGTTTCACGCGTTGCATAattaatgaga at -64.0 from the transcription start; confirmed evidence (a person inferred or reviewed a computer inference of sequence function based on similarity to a consensus sequence.; binding of purified proteins; site mutation; gene expression analysis). PMID 1327747, 20000490, 9466254, 2575702
- tsx (promoter tsxp2, sigma70): tsx, nucleoside-specific channel-forming protein Tsx
    repressor, site gtgtaaacgtGAACGCAATCGATTACGTAAatgatagaac at -68.5 from the transcription start; confirmed evidence (a person inferred or reviewed a computer inference of sequence function based on similarity to a consensus sequence.; binding of purified proteins; site mutation; inferred by curator; gene expression analysis). PMID 1715855
    repressor, site acgcaatcgaTTACGTAAATGATAGAACtgtgaaacga at -57.5 from the transcription start; strong evidence (inferred by a human based on computational evidence; binding of purified proteins; inferred by curator; gene expression analysis). PMID 1715855, 2826388
    repressor, site tagaactgtgAAACGAAACATATTTTTGTGAGCAATgatttttata at -31.5 from the transcription start; confirmed evidence (binding of purified proteins; site mutation; inferred by curator; gene expression analysis). PMID 1715855, 8626289
- ppiA (promoter ppiAp2, sigma70): ppiA, peptidyl-prolyl cis-trans isomerase A
    repressor, site tgatctgtttAAATGTTTTATTGCAATcggttgctaa at -83.0 from the transcription start; strong evidence (a person inferred or reviewed a computer inference of sequence function based on similarity to a consensus sequence.; binding of purified proteins; inferred by curator; gene expression analysis). PMID 7715459
    repressor, site attgcaatcgGTTGCTAAATTGCATTttaagaggtg at -64.5 from the transcription start; strong evidence (a person inferred or reviewed a computer inference of sequence function based on similarity to a consensus sequence.; binding of purified proteins; gene expression analysis). PMID 7715459
- ppiA (promoter ppiAp3, sigma70): ppiA, peptidyl-prolyl cis-trans isomerase A
    repressor, site tgatctgtttAAATGTTTTATTGCAATcggttgctaa at -48.0 from the transcription start; strong evidence (a person inferred or reviewed a computer inference of sequence function based on similarity to a consensus sequence.; binding of purified proteins; inferred by curator; gene expression analysis). PMID 7715459
    repressor, site attgcaatcgGTTGCTAAATTGCATTttaagaggtg at -29.5 from the transcription start; strong evidence (a person inferred or reviewed a computer inference of sequence function based on similarity to a consensus sequence.; binding of purified proteins; gene expression analysis). PMID 7715459
- ppiA (promoter ppiAp4, sigma70): ppiA, peptidyl-prolyl cis-trans isomerase A
    repressor, site tgatctgtttAAATGTTTTATTGCAATcggttgctaa at -29.0 from the transcription start; strong evidence (a person inferred or reviewed a computer inference of sequence function based on similarity to a consensus sequence.; binding of purified proteins; inferred by curator; gene expression analysis). PMID 7715459
    repressor, site attgcaatcgGTTGCTAAATTGCATTttaagaggtg at -10.5 from the transcription start; strong evidence (a person inferred or reviewed a computer inference of sequence function based on similarity to a consensus sequence.; binding of purified proteins; gene expression analysis). PMID 7715459
- cytR (promoter cytRp, sigma70): cytR, CytR
    repressor, site tcgaaaaattCAATATTCATCACACTTTTCATGaaaattctgt at -59.0 from the transcription start; strong evidence (binding of purified proteins; inferred by curator; a person inferred or reviewed a computer inference of sequence function based on similarity to a consensus sequence.; gene expression analysis; high-throughput dna affinity purification (dap) sequencing). PMID 1328649, 2162467, 34824476
    repressor, site tctgtaaccgTTTTCACGCGCTATCTGCTAAaaatgttgcc at -22.0 from the transcription start; strong evidence (binding of purified proteins; a person inferred or reviewed a computer inference of sequence function based on similarity to a consensus sequence.; inferred by curator; gene expression analysis; high-throughput dna affinity purification (dap) sequencing). PMID 1328649, 2162467, 34824476
    repressor, site tcacacttttCATGAAAATTCTGTAACcgttttcacg at -43.0 from the transcription start; strong evidence (a person inferred or reviewed a computer inference of sequence function based on similarity to a consensus sequence.; binding of purified proteins; inferred by curator; gene expression analysis; high-throughput dna affinity purification (dap) sequencing). PMID 1328649, 2162467, 9155036, 34824476
- rpoH (promoter rpoHp5, sigma70): rpoH, RNA polymerase sigma factor RpoH
    repressor, site gtcacattttGTGCGTAATTTATTCACAAgcttgcattg at -73.5 from the transcription start; strong evidence (a person inferred or reviewed a computer inference of sequence function based on similarity to a consensus sequence.; binding of purified proteins; gene expression analysis). PMID 9767576
    repressor, site tattcacaagCTTGCATTGAACTTGTggataaaatc at -54.5 from the transcription start; strong evidence (a person inferred or reviewed a computer inference of sequence function based on similarity to a consensus sequence.; binding of purified proteins; gene expression analysis). PMID 9767576
- rpoH (promoter rpoHp4, sigma70): rpoH, RNA polymerase sigma factor RpoH
    repressor, site gtcacattttGTGCGTAATTTATTCACAAgcttgcattg at -59.0 from the transcription start; strong evidence (a person inferred or reviewed a computer inference of sequence function based on similarity to a consensus sequence.; binding of purified proteins; gene expression analysis). PMID 9767576
    repressor, site tattcacaagCTTGCATTGAACTTGTggataaaatc at -40.5 from the transcription start; strong evidence (a person inferred or reviewed a computer inference of sequence function based on similarity to a consensus sequence.; binding of purified proteins; gene expression analysis). PMID 9767576
- rpoH (promoter rpoHp3, sigma24): rpoH, RNA polymerase sigma factor RpoH
    repressor, site gtcacattttGTGCGTAATTTATTCACAAgcttgcattg at -52.0 from the transcription start; strong evidence (a person inferred or reviewed a computer inference of sequence function based on similarity to a consensus sequence.; binding of purified proteins; gene expression analysis). PMID 9767576
    repressor, site tattcacaagCTTGCATTGAACTTGTggataaaatc at -33.5 from the transcription start; strong evidence (a person inferred or reviewed a computer inference of sequence function based on similarity to a consensus sequence.; binding of purified proteins; gene expression analysis). PMID 9767576
- deoCABD (promoter deoCp2, sigma70): deoC, deoxyribose-phosphate aldolase; deoA, thymidine phosphorylase; deoB, phosphopentomutase; deoD, purine nucleoside phosphorylase
    repressor, site tgaattatttGAACCAGATCGCATTACAGTGatgcaaactt at -87.5 from the transcription start; confirmed evidence (binding of purified proteins; site mutation; a person inferred or reviewed a computer inference of sequence function based on similarity to a consensus sequence.; gene expression analysis). PMID 11574471, 12667072, 1647022, 1649947, 1655726, 1661372, 2170326, 8221894, 8394345, 8969182
    repressor, site gtgatgcaaaCTTGTAAGTAGATTTCCTTaattgtgatg at -61.0 from the transcription start; confirmed evidence (binding of purified proteins; site mutation; gene expression analysis). PMID 11574471, 12667072, 1647022, 1649947, 1655726, 1661372, 2170326, 8221894, 8394345, 8969182, 1715855, 8626289
    repressor, site gcattacagtGATGCAAACTTGTAAGtagatttcct at -70.5 from the transcription start; confirmed evidence (binding of purified proteins; site mutation; a person inferred or reviewed a computer inference of sequence function based on similarity to a consensus sequence.; gene expression analysis). PMID 11574471, 12667072, 1647022, 1649947, 1655726, 1661372, 2170326, 8221894, 8394345, 8969182, 3515317, 6329724
- nupG (promoter nupGp, sigma70): nupG, nucleoside:H+ symporter NupG
    repressor, site cgttttgcaaATTGGGAATGTTTGCAATtatttgccac at -61.0 from the transcription start; strong evidence (a person inferred or reviewed a computer inference of sequence function based on similarity to a consensus sequence.; binding of purified proteins). PMID 8596434
    repressor, site aaattgggaaTGTTTGCAATTATTTGCCAcaggtaacaa at -53.0 from the transcription start; strong evidence (a person inferred or reviewed a computer inference of sequence function based on similarity to a consensus sequence.; binding of purified proteins). PMID 8596434
    repressor, site cacatcacaaTTTCGTTTTGCAAAttgggaatgt at -76.5 from the transcription start; strong evidence (a person inferred or reviewed a computer inference of sequence function based on similarity to a consensus sequence.; binding of purified proteins). PMID 8596434
- ycdZ (promoter ycdZp4, sigma70): ycdZ, inner membrane protein YcdZ
    repressor, site gtcactcataACTGCAACGGATAATTTGTTGTTGCATAaaatgtgtgc at -22.0 from the transcription start; weak evidence (automated inference based on similarity to consensus sequences). PMID 23028500
- aphA: aphA, acid phosphatase / phosphotransferase
    repressor, site tcagatggttTTTGCAACaaatctcaca at -52.5 from the first gene; weak evidence (a person inferred or reviewed a computer inference of sequence function based on similarity to a consensus sequence.; beta-galactosidase reporter gene assay evidence). PMID 39040525
- nupC (promoter nupCp, sigma70): nupC, nucleoside:H+ symporter NupC
    repressor; weak evidence (traceable author statement). PMID 8022285
